Reaction: H2O2 + Hemigossypol = O2 + desoxyhemigossypol + H2O
Mass and charge balanced.

The same reaction in each source database:
- MetaCyc: desoxyhemigossypol + dioxygen + H2O => hemigossypol + hydrogen peroxide
- ModelSEED: H2O + O2 + desoxyhemigossypol = H2O2 + Hemigossypol

Names: RXN-9047.c

Source identifiers: MetaCyc RXN-9047, ModelSEED rxn25325
MetaNetX MNXR122601
